ABCC5-AS1 (Homo sapiens): relations recorded in Comparative Toxicogenomics Database

ABCC5-AS1 is affected by S-(1,2-dichlorovinyl)-L-cysteine [PMID 35811015].